pyriproxyfen
Homo sapiens, Comparative Toxicogenomics Database, MeSH C055613

Pyriproxyfen results in increased activity of protein:
- NR1I3 (PMID 28927721)
